Curated chemical-gene interactions, Comparative Toxicogenomics Database
Organism: Homo sapiens

The compound results in increased activity of protein:
- CAT (PMID 32312157)

Interactions in context:
- CYP1A1 protein results in increased metabolism of the compound (PMID 31082524)
- CYP1A2 protein results in increased metabolism of the compound (PMID 31082524)
- furafylline inhibits the reaction [CYP1A2 protein results in increased metabolism of the compound] (PMID 31082524)
- CYP2A6 protein results in increased metabolism of the compound (PMID 31082524)
- CYP2B6 protein results in increased metabolism of the compound (PMID 31082524)
- CYP2C18 protein results in increased metabolism of the compound (PMID 31082524)
- CYP2C19 protein results in increased metabolism of the compound (PMID 31082524)
- Sulfaphenazole inhibits the reaction [CYP2C19 protein results in increased metabolism of the compound] (PMID 31082524)
- CYP2C8 protein results in increased metabolism of the compound (PMID 31082524)
- CYP2C9 protein results in increased metabolism of the compound (PMID 31082524)
- CYP2D6 protein results in increased metabolism of the compound (PMID 31082524)
- CYP3A4 protein results in increased metabolism of the compound (PMID 31082524)
- Troleandomycin inhibits the reaction [CYP3A4 protein results in increased metabolism of the compound] (PMID 31082524)

Effects on cell and tissue processes:
- the compound results in decreased cellular metabolic process, in HCT116 Cells (PMID 32312157)
- the compound results in increased DNA catabolic process, endonucleolytic, in HCT116 Cells (PMID 32312157)
- the compound results in increased lipid oxidation, in HCT116 Cells (PMID 32312157)
- [the compound results in increased lipid oxidation] which results in increased abundance of Malondialdehyde, in HCT116 Cells (PMID 32312157)
- Acetylcysteine inhibits the reaction [[the compound affects reactive oxygen species metabolic process] which results in increased abundance of Reactive Oxygen Species], in HCT116 Cells (PMID 32312157)
- the compound affects reactive oxygen species metabolic process, in HCT116 Cells (PMID 32312157)
- [the compound affects reactive oxygen species metabolic process] which results in increased abundance of Reactive Oxygen Species, in HCT116 Cells (PMID 32312157)
- the compound results in increased superoxide dismutase activity, in HCT116 Cells (PMID 32312157)

Compound: triflumuron (MeSH C023957)
